Reaction: NAD+ + H2O + 3,4-Dihydroxymandelaldehyde <-> NADH + H+ + 3,4-Dihydroxymandelate (SABIO-RK)